MNXR200055: 15-hydroxyprostaglandin dehydrogenase (NAD(+))

Reaction: NADH + 2 H(+) + 15-oxoprostaglandin F1alpha = prostaglandin F1alpha + NAD(+)
Mass and charge balanced.
EC numbers: 1.1.1.141 (15-hydroxyprostaglandin dehydrogenase (NAD(+)))

The same reaction in each source database:
- MetaCyc RXN-23451: prostaglandin F1alpha + NAD+ => 15-dehydro-prostaglandin F1alpha + NADH + H+
